# JFD00064
Type: synthetic organic

Targets:
1. Aminopeptidase N (inhibitor, inhibition; pKi 5.5; pig; PMID 28964831)
2. Aminopeptidase N [ANPEP] (inhibitor, inhibition; pKi 5.7; human; PMID 28964831)